TAGAP
Type: protein
Organism: Homo sapiens
Identifier: Q8N103
Protein name: T-cell activation Rho GTPase-activating protein

Targets:
1. TAGAP down-regulates the activity of RAC1 as a GTPase-activating protein. PMID 32203420
2. TAGAP down-regulates the activity of RHOA as a GTPase-activating protein. PMID 32203420